yiaC, GNAT family putative N-acetyltransferase (Escherichia coli K-12)

Lipid-related gene in the LIPID MAPS Proteome Database (LMP007723). Gene ID 946460. UniProt P37664.

Synonyms: ECK3537; JW3519
Similarity: Belongs to the acetyltransferase family. {ECO:0000305}.
Similarity: Contains 1 N-acetyltransferase domain. {ECO:0000255 PROSITE-ProRule:PRU00532}.
GO function: N-acetyltransferase activity (IEA)